Curated chemical-gene interactions, Comparative Toxicogenomics Database
Organism: Homo sapiens

Interactions in context:
- the compound inhibits the reaction [SLC22A2 protein results in increased uptake of 4-(4-dimethylaminostyryl)-1-methylpyridinium] (PMID 21599003)

Compound: clidinium (MeSH C054940)
